A KEGG ortholog group

## Functional classification
- KEGG Orthology (KO) > Brite Hierarchies > Protein families: signaling and cellular processes > Domain-containing proteins not elsewhere classified
- Domain-containing proteins not elsewhere classified > EF-hand domain-containing proteins > Calcium binding proteins

The ortholog described above: calcium and integrin-binding protein 3
KEGG ortholog K23838
Symbol: CIB3

## Genes in model organisms
- Homo sapiens (human): CIB3
- Mus musculus (house mouse): Cib3
- Rattus norvegicus (rat): Cib3
- Danio rerio (zebrafish): cib3

## References
- Huang H et al. Biophysical and structural studies of the human calcium- and integrin-binding protein family: understanding their functional similarities and differences. Biochem Cell Biol 90:646-56 (2012) doi:10.1139/o2012-021
